Automatic matches of the figure's words to Homo sapiens gene names (unchecked): FADD, RIPK1, TRAF3, MAVS, IRF9, TANK, GYPB, IRF3, ATF2, IFNG, IFNA4, IFNA5, IFNA6, IFNA2, ISG15, AEN, ABR, RERE, IFNE

Paper: PMC6540047
Pathway figure: Transcriptomic Analysis Reveals Priming of The Host Antiviral Interferon Signaling Pathway by Bronchobini® Resulting in Balanced Immune Response to Rhinovirus Infection in Mouse Lung Tissue Slices
